MNXR175092: xenobiotic-transporting ATPase

Reaction: H(+) (MNXM1) [side 1] + ADP (MNXM40333) [side 1] + Spiramycin (MNXM740629) [side 2] + phosphate (MNXM9) [side 1] = ATP (MNXM3) [side 1] + Spiramycin (MNXM740629) [side 1] + H2O (WATER) [side 1]
Mass and charge balanced. Transport between compartments.
EC numbers: 3.6.3.44 (Transferred entry: 7.6.2.2)

The same reaction in each source database:
- ModelSEED rxn18790 (xenobiotic-transporting ATPase; 3.6.3.44-RXN.ce.metaexp.CPD-13983_CPD-13983; ATP phosphohydrolase (steroid-exporting); ATP phosphohydrolase (xenobiotic-exporting); MDR protein; P-glycoprotein; PDR protein; multidrug-resistance protein; pleiotropic-drug-resistance protein; steroid-transporting ATPase): H2O [inside] + ATP [inside] + Spiramycin [inside] = ADP [inside] + Phosphate [inside] + H+ [inside] + Spiramycin [outside]
